Organism: Rhodopseudomonas palustris (strain BisA53)

Sub-pathway: AMP from IMP
Step 1 of 2: Adenylosuccinate synthetase, gene purA (RPE_4141), UniProt Q07J18, EC 6.3.4.4
  IMP + L-aspartate + GTP = N(6)-(1,2-dicarboxyethyl)-AMP + GDP + phosphate + 2 H(+) [RHEA:15753]
  Cofactors: Mg(2+)
  Location: Cytoplasm
  Evidence for the pathway: by sequence model

Pathway: AMP biosynthesis via de novo pathway (purine metabolism) in Rhodopseudomonas palustris (strain BisA53).
